C3: pathway-derived functional interactions
Reactome functional interaction network. Organism: Homo sapiens.

- C3 acts on [catalysis] C5.
- C3 acts on and is acted on by [activation, catalysis, same complex, shared input] FAM20C.
- C3 acts on and is acted on by [catalysis, same complex, shared input] CFB.
- C3 is acted on by [activation, same complex, shared input] CFH.
- C3 is acted on by [activation] DF, FAM20A.
- C3 is acted on by [catalysis, same complex, shared input] C2, C4A, C4B, CFI.
- C3 is acted on by [catalysis] CFD, CPB2, CPN1, CPN2.
- C3 is acted on by [expression control] CEBPD, ESR1, ESR2, GATA2, HNF4A, IRF1, SP1, STAT1.
- C3 is functionally linked, without direction, to [same complex, shared input] C3AR1, CD19, CD21, CD46, CD55, CD81, CFHR1, CFHR2, CFHR4, CFHR5, CR1, CR2, GNAI1, GNAI2, GNAI3, GNAT3, GNB1, GNG2, IFITM1, ITGAM, ITGAX, ITGB2.
- C3 is inhibited by (-) [inhibition] GPSM1, GPSM3.